Organism: Homo sapiens
Source: UniProt tissue, tissue

Members (7):
- ASB10, FBN2, OR51E2, STRA6, UACA, USP45, VSX1

Category: Choroid